naa35 (ZFIN:ZDB-GENE-030131-306)
GO-CAM causal activity model. Organism: Danio rerio.

Annotated activities:
- naa35 acts causally upstream of or within regulation of TOR signaling [PMID 16484612]
- naa35 acts causally upstream of or within somitogenesis [PMID 16484612]
- naa35 acts causally upstream of or within blood vessel morphogenesis [PMID 16484612]
- naa35 acts causally upstream of or within positive regulation of cell population proliferation [PMID 16484612]
- naa35 acts causally upstream of or within negative regulation of apoptotic process [PMID 16484612]